Reaction: NADH + H+ + (R)-Lipoic acid <-> NAD+ + (R)-Dihydrolipoic acid (SABIO-RK)

Homo sapiens: dihydrolipoyl dehydrogenase (EC 1.8.1.4).
  (R)-Lipoic acid + H+ + NADH => NAD+ + (R)-Dihydrolipoic acid; recombinant; pH 6.3, 37 °C; kcat 9.7 s^-1, concentration((R)-Lipoic acid) 7e-05 to 0.0003 M, Km((R)-Lipoic acid) 0.00053 M, concentration(NADH) 0.0002 M, kcat/Km((R)-Lipoic acid) 1.84e+04 M^-1 s^-1
  NADH + H+ + (R)-Lipoic acid => (R)-Dihydrolipoic acid + NAD+; 30 °C; Km((R)-Lipoic acid) 0.018 M
Sus scrofa: dihydrolipoyl dehydrogenase (EC 1.8.1.4).
  NADH + H+ + (R)-Lipoic acid => (R)-Dihydrolipoic acid + NAD+; rate law Sequential; 30 °C; concentration(NADH) 5e-06 to 5e-05 M, Km(NADH) 7.5e-06 ± 3.1e-07 M, concentration((R)-Lipoic acid) 0 to 0.01 M, concentration(unknown compound) 4e-07 katal l^-1, Km((R)-Lipoic acid) 0.0037 ± 0.0001 M, Vmax 0.0032 ± 3.333e-05 mol s^-1 g^-1
  NADH + H+ + (R)-Lipoic acid => (R)-Dihydrolipoic acid + NAD+; rate law Competitive inhibition; 35 °C; concentration((R)-Lipoic acid) 0 to 0.012 M, concentration((S)-Lipoic acid) 0 to 0.0124 M, concentration(unknown compound) 0.0007 mg/ml, Ki((S)-Lipoic acid) 0.0045 ± 0.0003 M
  H+ + NADH + (R)-Lipoic acid => NAD+ + (R)-Dihydrolipoic acid; rate law Competitive inhibition; 35 °C; concentration(1,2-Dithiolanecaproic acid) 0 to 0.01 M, Ki(1,2-Dithiolanecaproic acid) 0.0032 ± 0.0001 M, concentration((R)-Lipoic acid) 0 to 0.012 M, concentration(unknown compound) 0.0007 mg/ml
  NADH + H+ + (R)-Lipoic acid => NAD+ + (R)-Dihydrolipoic acid; rate law Competitive inhibition; 35 °C; concentration((R)-Lipoic acid) 0 to 0.012 M, concentration(Bisnorlipoic acid) 0 to 0.01 M, concentration(unknown compound) 0.0007 mg/ml, Ki(Bisnorlipoic acid) 0.0108 ± 0.0005 M
  NAD+ + (R)-Dihydrolipoic acid => H+ + NADH + (R)-Lipoic acid; pH 7.6, 37 °C; Km((R)-Dihydrolipoic acid) 0.0018 M